The Sideroflexin (SFXN) Family (formerly the Mitochondrial Tricarboxylate Carrier (MTC) Family) (TC 2.A.54)
============================================================

Transporter Classification Database family. Class 2: Electrochemical Potential-driven Transporters; subclass 2.A: Porters (uniporters, symporters, antiporters).

The SFXN family (the (SLC56 family) consists of a limited number of homologues of about 300 aas with 4 - 7 TMSs with the C-terminal 4 TMSs in a 2 + 2 TMS arrangement seeming to be best concerved. Variation in # of TMSs occur with 5 apparent TMSs having a 1 + 2 + 2 TMS arrangement and those with 6 TMSs have them in a 2 + 2 + 2 TMS arrangement. The greatest variability occurs in their N-termini, possibly in part due to N-tterminal trunkation. All are from eukaryotes. This sideroblastic-associated protein family was first identified in metazoans and was termed the sideroflexin (Sfxn) family. The metazoan Sfxn family comprises five groups of paralogous proteins, present in mitochondria and whose functions are in many cases uncertain. Using an in silico approach, several sideroflexin sequences from the genomes of different fungal species have been identified. Examination of topological features with hydrophathy plots revealed that all members of the family may have 6 TMSs in a 2 + 2 + 2 TMS arrangement. It has been suggested that these proteins are distant members of the Mitocondrial Carrier (MC) Superfamily including also family 2.A.29.

An in-depth phylogenetic analysis of fungal Sfxn sequences (termed Fsf1p) showed that they form a distinct clade within the metazoan Sfxn family. Hydrophobic cluster analysis and transmembrane topological mapping allowed comparison of conserved regions among Fsf1 and Sfxn proteins. The results indicate that Fsf1 probably belongs to an ancient, mitochondrial group of proteins, necessary to maintain the homeostasis of iron within this organelle (Miotto et al. 2007). Several members of the family have been partially functionally characterized. One is the tricarboxylate carrier from rat liver mitochondria. It is 357 amino acyl residues in length with 5 putative TMSs (Schmidt et al. 2018). It does not exhibit obvious internal repeats or show obvious homology to proteins of the mitochondrial carrier family (TC #2.A.29). Homologues are found in Caenorhabditis elegans, Saccharomyces cerevisiae, Leishmania major and Homo sapiens. They are of 285-293 amino acyl residues with some exceptions, and are reported to possess 3-6 putative TMSs. The five sideroflexin genes in Xenopus show overlapping but nonsimilar expression patterns during Xenopus embryogenesis (Li et al. 2010).

The human sideroflexin (SFXN) gene family, also classified as solute carrier family 56 (SLC56), encodes a group of five mitochondrial transmembrane proteins (SFXN1-SFXN5) involved in key aspects of mitochondrial metabolism, cellular homeostasis, and development (Katsafadou et al. 2025). SFXNs are highly conserved across eukaryotic species, with the evolutionary origin traced back to the earliest metazoans. Functionally, each of the five family members exhibits distinct functional specialization. Particularly, SFXN1 and SFXN3 facilitate mitochondrial serine transport, supporting one-carbon metabolism. SFXN2 and SFXN4 are implicated in mitochondrial iron regulation, heme biosynthesis, and iron-sulfur cluster assembly. SFXN5, predominantly expressed in the brain, is proposed to regulate citrate metabolism and immune cell functions. Mutations or dysregulation of SFXN genes have been linked to certain human diseases, including congenital sideroblastic anemia, oxidative phosphorylation disorders, neurodegenerative conditions, and cancers. Structurally, SFXNs share conserved transmembrane domains and key motifs critical for substrate transport, mitochondrial iron homeostasis, and overall mitochondrial function. The evolutionary trajectory of the SFXN family-from amino acid transport to functionally specialized roles in higher organisms-highlights their biological and clinical significance. Comparative studies across model organisms reveal both conserved and divergent functions, emphasizing their importance in health and disease (Katsafadou et al. 2025).

The rat liver mitochondrial tricarboxylate carrier has been reported to transport citrate, cis-aconitate, threo-D-isocitrate, D- and L-tartrate, malate, succinate and phosphoenolpyruvate. Trans-aconitate, α-ketoglutarate and malonate are not substrates. It presumably functions by a proton symport mechanism for the uptake of the variety of anionic substrates listed above (Schmidt et al. 2018). It is possible that it transports a citate-iron complex, explaining its effect on iron metabolism. Sideroflexins are highly conserved multi-spanning transmembrane proteins in the inner mitochondrial membrane in eukaryotes. Tifoun et al. 2021 reviewed sideroflexins, their presumed mitochondrial functions and the evidence linking sideroflexins to iron homeostasis and iron-sulfur cluster biogenesis. Members of this family have been reported to have the SLC56 fold (Ferrada and Superti-Furga 2022).

The generalized transport reaction catalyzed by the SSFXN protein of rat liver mitochondria is therefore probably:

anionic substrate (out) + nH+ (out) anionic substrate (in) + nH+ (in)